LOH1 (SGD:S000003575)
GO-CAM causal activity model. Organism: Saccharomyces cerevisiae S288C.

Annotated activities:
- LOH1 acts in ascospore wall assembly [genetic interaction: PMID 23966878]
- LOH1 acts in chromosome organization [mutant phenotype: PMID 18562670]
- LOH1 has no recorded molecular function [no data found: GO_REF:0000015]
Other statements:
- LOH1 (located in cytosol) [high throughput direct assay: PMID 26928762]